Caption: Hypothetical model describing the function of miR-18a-5p in VM. High expression of serum miR-18a-5p downregulates the expression level of TSP-1 in vascular endothelial cells, which participates in the P53 signaling pathway, resulting in VM progression.
Paper: MiR-18a-5p acts as a novel serum biomarker for venous malformation and promotes angiogenesis by regulating the thrombospondin-1/P53 signaling axis. Liming Zhang, et al. Am J Transl Res. 2021;13(10):11271-11286. PMC8581884, F6
Pathway figure: MiR-18a-5p acts as a novel serum biomarker for venous malformation and promotes angiogenesis by regulating the thrombospondin-1/P53 signaling axis
